photon (659 to 684 nm, red) (cpd30508) in ModelSEED biochemistry

Formed in:
- photon (380 to 750 nm, visible spectrum) [third compartment] <=> 4.26984e-05 photon (281 to 306 nm, UVB) [inside] + 0.0882531 photon (406 to 454 nm, indigo/blue) [outside] + 0.187391 photon (378 to 482 nm, violet/blue) [outside] + 0.114958 photon (417 to 472 nm, indigo/blue) [outside] + 0.195815 photon (451 to 526 nm, blue/green) [inside] + 0.185664 photon (608 to 666 nm, orange/red) [outside] + 0.0836165 photon (659 to 684 nm, red) [outside] + 0.0944049 photon (662 to 691 nm, red) [outside] (rxn34330)
- photon (380 to 750 nm, visible spectrum) [third compartment] <=> 0.00912663 photon (281 to 306 nm, UVB) [inside] + 0.107054 photon (406 to 454 nm, indigo/blue) [outside] + 0.224062 photon (378 to 482 nm, violet/blue) [outside] + 0.133592 photon (417 to 472 nm, indigo/blue) [outside] + 0.209677 photon (451 to 526 nm, blue/green) [inside] + 0.171752 photon (608 to 666 nm, orange/red) [outside] + 0.0728979 photon (659 to 684 nm, red) [outside] + 0.0843155 photon (662 to 691 nm, red) [outside] (rxn34331)
- photon (380 to 750 nm, visible spectrum) [third compartment] <=> 1.65225e-05 photon (281 to 306 nm, UVB) [inside] + 0.00999388 photon (406 to 454 nm, indigo/blue) [outside] + 0.0246023 photon (378 to 482 nm, violet/blue) [outside] + 0.0162762 photon (417 to 472 nm, indigo/blue) [outside] + 0.053691 photon (451 to 526 nm, blue/green) [inside] + 0.229913 photon (608 to 666 nm, orange/red) [outside] + 0.127541 photon (659 to 684 nm, red) [outside] + 0.152917 photon (662 to 691 nm, red) [outside] (rxn34332)
- photon (380 to 750 nm, visible spectrum) [third compartment] <=> 0.0226083 photon (281 to 306 nm, UVB) [inside] + 0.152956 photon (406 to 454 nm, indigo/blue) [outside] + 0.231224 photon (378 to 482 nm, violet/blue) [outside] + 0.152106 photon (417 to 472 nm, indigo/blue) [outside] + 0.110378 photon (451 to 526 nm, blue/green) [inside] + 0.159332 photon (608 to 666 nm, orange/red) [outside] + 0.0351273 photon (659 to 684 nm, red) [outside] + 0.037872 photon (662 to 691 nm, red) [outside] (rxn34333)
- photon (380 to 750 nm, visible spectrum) [third compartment] <=> 9.86916e-05 photon (281 to 306 nm, UVB) [inside] + 0.0979155 photon (406 to 454 nm, indigo/blue) [outside] + 0.15074 photon (378 to 482 nm, violet/blue) [outside] + 0.107797 photon (417 to 472 nm, indigo/blue) [outside] + 0.111377 photon (451 to 526 nm, blue/green) [inside] + 0.194659 photon (608 to 666 nm, orange/red) [outside] + 0.0307226 photon (659 to 684 nm, red) [outside] + 0.0313578 photon (662 to 691 nm, red) [outside] (rxn34334)
- photon (380 to 750 nm, visible spectrum) [third compartment] <=> 0.12093 photon (406 to 454 nm, indigo/blue) [inside] + 0.191655 photon (378 to 482 nm, violet/blue) [inside] + 0.134004 photon (417 to 472 nm, indigo/blue) [inside] + 0.190838 photon (451 to 526 nm, blue/green) [outside] + 0.119049 photon (608 to 666 nm, orange/red) [inside] + 0.0401929 photon (659 to 684 nm, red) [inside] + 0.0452113 photon (662 to 691 nm, red) [inside] (rxn34335)
- photon (380 to 750 nm, visible spectrum) [third compartment] <=> 0.0151965 photon (406 to 454 nm, indigo/blue) [inside] + 0.0328055 photon (378 to 482 nm, violet/blue) [inside] + 0.02772 photon (417 to 472 nm, indigo/blue) [inside] + 0.0581938 photon (451 to 526 nm, blue/green) [outside] + 0.242893 photon (608 to 666 nm, orange/red) [inside] + 0.0514568 photon (659 to 684 nm, red) [inside] + 0.0536969 photon (662 to 691 nm, red) [inside] (rxn34336)
- photon (380 to 750 nm, visible spectrum) [third compartment] <=> 4.11266e-05 photon (281 to 306 nm, UVB) [inside] + 0.0754123 photon (406 to 454 nm, indigo/blue) [outside] + 0.117406 photon (378 to 482 nm, violet/blue) [outside] + 0.0830332 photon (417 to 472 nm, indigo/blue) [outside] + 0.0941283 photon (451 to 526 nm, blue/green) [inside] + 0.20333 photon (608 to 666 nm, orange/red) [outside] + 0.0570026 photon (659 to 684 nm, red) [outside] + 0.0643077 photon (662 to 691 nm, red) [outside] (rxn34337)
- photon (380 to 750 nm, visible spectrum) [third compartment] <=> 0.000222204 photon (281 to 306 nm, UVB) [inside] + 0.00711767 photon (406 to 454 nm, indigo/blue) [outside] + 0.0459156 photon (378 to 482 nm, violet/blue) [outside] + 0.0273521 photon (417 to 472 nm, indigo/blue) [outside] + 0.151853 photon (451 to 526 nm, blue/green) [inside] + 0.256809 photon (608 to 666 nm, orange/red) [outside] + 0.0703213 photon (659 to 684 nm, red) [outside] + 0.0753153 photon (662 to 691 nm, red) [outside] (rxn34338)
- photon (380 to 750 nm, visible spectrum) [outside] <=> 0.870291 photon (608 to 666 nm, orange/red) [inside] + 0.274325 photon (659 to 684 nm, red) [inside] + 0.195494 photon (662 to 691 nm, red) [inside] (rxn34339)
- photon (380 to 750 nm, visible spectrum) [outside] <=> 0.265728 photon (608 to 666 nm, orange/red) [inside] + 0.660147 photon (659 to 684 nm, red) [inside] + 0.725321 photon (662 to 691 nm, red) [inside] (rxn34340)
- photon (380 to 750 nm, visible spectrum) [outside] <=> 0.220794 photon (608 to 666 nm, orange/red) [inside] + 0.638343 photon (659 to 684 nm, red) [inside] + 0.733622 photon (662 to 691 nm, red) [inside] (rxn34341)
Consumed in:
- 2 H2O + 4 photon (659 to 684 nm, red) + 2 oxidized plastoquinone <=> O2 (Dummy metabolite to resolve Type IV path) + 2 reduced plastoquinone (rxn35368)